Target: TSGA13
Organism: Homo sapiens
Identifier: Q96PP4
Protein name: Testis-specific gene 13 protein

Regulation collected from pathway and interaction resources:
E2F4 (Transcription factor E2F4) regulates transcription of TSGA13 [HTRIdb; PMID 17531812]

Intercellular roles and location: intracellular